Automatic matches of the figure's words to Homo sapiens gene names (unchecked): CDH5, TFPI, MPO, ICAM1

Caption: Changes in the VE response to inflammatory stimuli during sepsis. The resting vascular endothelium is shown on the left in its natural state. As shown on the right, sepsis produces profound changes that convert the endothelium to a procoagulant state. This disrupted endothelium expedites the loss of fluid through disengaged tight junctions and expedites the recruitment, attachment and extravasation of inflammatory cells through the endothelium. Activation of the coagulation cascade potentiates inflammation and completes a vicious cycle in which inflammation induces and exacerbates coagulopathies and endothelial injury. Only some of the signaling molecules involved in maintaining endothelial barrier integrity are shown in the figure. Others that play important roles include Angpt/Tie2 signaling, the ACE2/angiotensin-(-)/Mas signaling axis, C3a/C5a, RhoA/Rac1 GTPases, matrix metalloproteinases, and S1P1. ESL1, E-selectin ligand 1; ICAM1, intercellular adhesion molecule 1; LFA1, lymphocyte function-associated antigen 1; MPO, myeloperoxidase; NO, nitric oxide; PAF, platelet-activating factor; PAI-1, plasminogen activator inhibitor 1; PGI2, prostaglandin I2; PMN, polymorphonuclear leukocyte; PSGL1, P-selectin ligand 1; ROS, reactive oxygen species; TFPI, tissue factor pathway inhibitor; TM, thrombomodulin; t-PA, tissue plasminogen activator; TXA2, thromboxane A2; ACE2, angiotensin-converting enzyme 2; Angpt, angiopoietin; S1P1, sphingosine-1-phosphate-1. [Reprinted with permission ()].
Paper: Treating the host response to emerging virus diseases: lessons learned from sepsis, pneumonia, influenza and Ebola. David S. Fedson. Ann Transl Med. 2016 Nov;4(21):421. PMC5124618, F1
Pathway figure: Changes in the VE response to inflammatory stimuli during sepsis
